# Achromobactin
KEGG compound C23088

## Pathways
* Biosynthesis of various siderophores (map00975)
* Metabolic pathways (map01100)
* Biosynthesis of secondary metabolites (map01110)
